borrelidin
Gallus gallus, Comparative Toxicogenomics Database, MeSH C005066

Effects on cell and tissue processes:
- borrelidin analog results in decreased angiogenesis, in Embryo, Nonmammalian, Chorioallantoic Membrane (PMID 26271225)
- borrelidin results in decreased angiogenesis, in Embryo, Nonmammalian, Chorioallantoic Membrane (PMID 26271225)
